Ligand: INHA
Organism: Homo sapiens
Protein name: Inhibin alpha chain

Receptors in cell-cell communication lists:
TGFBR3 (Transforming growth factor beta receptor type 3): listed by Baccin 2019 (via LIANA), CellPhoneDB (via LIANA), CellTalkDB, Cellinker (via LIANA), ConnectomeDB2025, EMBRACE (via LIANA), LIANA consensus, LRdb, NicheNet v1, NicheNet v2, OmniPath ligrecextra, Qiao 2014, Ramilowski 2015, connectomeDB2020, iTALK; secreted ligand; literature supported; inhibition; PMID 12493742, 10746731
ACVR2A (Activin receptor type-2A): listed by Baccin 2019 (via LIANA), CellTalkDB, ConnectomeDB2025, EMBRACE (via LIANA), Guide to Pharmacology (via LIANA), LRdb, NicheNet v1, NicheNet v2, OmniPath ligrecextra, Pavlicev 2017, Qiao 2014, Ramilowski 2015, connectomeDB2020, iTALK; secreted ligand; inferred from the human pair; literature supported; stimulation; PMID 12493742
ACVR1 (Activin receptor type-1): listed by CellTalkDB, EMBRACE (via LIANA), Kirouac 2010 (via LIANA), LIANA consensus, LRdb, NicheNet v1, NicheNet v2, OmniPath ligrecextra, Pavlicev 2017, Ramilowski 2015, iTALK; putative; PMID 32196115, 29747587
ACVR2B (Activin receptor type-2B): listed by CellTalkDB, ConnectomeDB2025, EMBRACE (via LIANA), Guide to Pharmacology (via LIANA), LRdb, NicheNet v1, NicheNet v2, OmniPath ligrecextra, Pavlicev 2017, Ramilowski 2015, iTALK; inferred from the human pair; putative; stimulation; PMID 32196115, 12493742, 29747587
ACVR1B (Activin receptor type-1B): listed by EMBRACE (via LIANA), Guide to Pharmacology (via LIANA), NicheNet v1, NicheNet v2, OmniPath ligrecextra, Pavlicev 2017, Ramilowski 2015, iTALK; putative; stimulation
ACVR1+ACVR2A: listed by CellPhoneDB v5, OmniPath ligrecextra; Signaling by Inhibin/Activin; ligand-receptor; PMID 22710174, 22991378
ACVR1+ACVR2B: listed by CellPhoneDB v5, OmniPath ligrecextra; Signaling by Inhibin/Activin; ligand-receptor; PMID 22710174, 22991378
ACVR1B+ACVR2A: listed by CellPhoneDB v5, OmniPath ligrecextra; Signaling by Inhibin/Activin; ligand-receptor; PMID 22710174, 22991378
ACVR1B+ACVR2B: listed by CellPhoneDB v5, OmniPath ligrecextra; Signaling by Inhibin/Activin; ligand-receptor; PMID 22710174, 22991378
ACVR1C (Activin receptor type-1C): listed by Guide to Pharmacology (via LIANA), OmniPath ligrecextra; stimulation
ACVR1C+ACVR2A: listed by CellPhoneDB v5, OmniPath ligrecextra; Signaling by Inhibin/Activin; ligand-receptor; PMID 22710174, 22991378
ACVR1C+ACVR2B: listed by CellPhoneDB v5, OmniPath ligrecextra; Signaling by Inhibin/Activin; ligand-receptor; PMID 22710174, 22991378